Pathway: L-leucine biosynthesis
Organism: Synechococcus sp. (strain CC9605)

Class: Amino-acid biosynthesis

Sub-pathway: L-leucine from 3-methyl-2-oxobutanoate
Step 1 of 4: 2-isopropylmalate synthase, gene leuA (Syncc9605_1939), UniProt Q3AIA2, EC 2.3.3.13
  3-methyl-2-oxobutanoate + acetyl-CoA + H2O = (2S)-2-isopropylmalate + CoA + H(+) [RHEA:21524]
  Cofactors: Mn(2+)
  Location: Cytoplasm
  Function: Catalyzes the condensation of the acetyl group of acetyl-CoA with 3-methyl-2-oxobutanoate (2-ketoisovalerate) to form 3-carboxy-3-hydroxy-4-methylpentanoate (2-isopropylmalate).
  Evidence for the pathway: by sequence model
Step 2 of 4: 3-isopropylmalate dehydratase large subunit, gene leuC (Syncc9605_0256), UniProt Q3AN00, EC 4.2.1.33
  (2R,3S)-3-isopropylmalate = (2S)-2-isopropylmalate [RHEA:32287]
  Cofactors: [4Fe-4S] cluster
  Function: Catalyzes the isomerization between 2-isopropylmalate and 3-isopropylmalate, via the formation of 2-isopropylmaleate.
  Evidence for the pathway: by sequence model
Step 3 of 4: 3-isopropylmalate dehydrogenase, gene leuB (Syncc9605_1865), UniProt Q3AIH4, EC 1.1.1.85
  (2R,3S)-3-isopropylmalate + NAD(+) = 4-methyl-2-oxopentanoate + CO2 + NADH [RHEA:32271]
  Cofactors: Mg(2+), Mn(2+)
  Location: Cytoplasm
  Function: Catalyzes the oxidation of 3-carboxy-2-hydroxy-4-methylpentanoate (3-isopropylmalate) to 3-carboxy-4-methyl-2-oxopentanoate. The product decarboxylates to 4-methyl-2 oxopentanoate.
  Evidence for the pathway: by sequence model
